Organism: Homo sapiens
Source: DisGeNet, disease

Members (5):
BAP1, FH, FLCN, NF2, VHL

Category: Renal carcinoma